Bone marrow-derived stem cell mobilization
Challenges for heart disease stem cell therapy. Jane Hoover-Plow, et al. Vasc Health Risk Manag. 2012;8:99-113. PMC3295632, F4

Bone marrow-derived stem cell mobilization. Bone marrow stem cells may be mobilized by reducing the ligand SDF-1 and increasing the stem cell receptor CXCR4 to create a chemotatic gradient with the peripheral blood. G-CSF treatment increases MMP-9 to regulate changes in SDF-1/CXCR4 pathway, which is dependent on plasmin activation of MMP-9.Reprinted with permission, Cleveland Clinic Center for Medical Art & Photography © 2011–2012. All Rights Reserved.Abbreviations: CXCR4, C-X-C receptor 4; G-CSF, granulocyte colony-stimulating factor; MMP-9, matrix metalloproteinase-9; SDF-1, stromal-derived factor-1.

Text mining of the figure suggests these Homo sapiens genes: CXCL12, CXCR4, PLG, MMP9, CSF3
